Organism: Saccharomyces cerevisiae S288C
EC: 4.2.1.9
Copies in the complex: 2

Reactions catalysed:
2,3-Dihydroxyisovaleric acid <=> 2 α-Ketoisovaleric acid + Water
(R)-2,3-Dihydroxy-isovalerate => Water + Isovaleric acid
(R) 2,3-Dihydroxy-3-methylvalerate => Water + 3-Methyl-2-oxovaleric acid

Enzyme or complex: dihydroxy acid dehydratase, mitochondrial (Dihydroxy-acid dehydratase, mitochondrial, ILV3, UniProt P39522)